Text mining of the figure suggests these Homo sapiens genes: NAMPT, STAC3, PRKAA1, PRKAA2, PRKAB1, PRKAB2, PRKAG1, PRKAG2, PRKAG3, SIRT1, PPARGC1A

Caption: Nutrient deprivation leads to an increase in NAD+ and a decrease in nicotinamide (NAM), which in turn leads to activation of SIRT1 and 35kDa peroxisome proliferator-activated receptor-gamma co-activator-1□ (PGC1-α) in the mitochondrion resulting in an increase in oxidative phosphorylation and fatty acid metabolism. NAM and NADH act as inhibitors of SIRT1. NAM phosphoribosyltransferase (Nampt) catalyzes conversion of NAM to NAD+. Exercise has been shown to increase Nampt activity in human muscle and also circulates to increase insulin sensitivity. In turn, Nampt decreases NAM and increases NAD+ resulting in further activation of the SIRT1- PGC1-α pathway and increasing mitochondrial function. AMP-activated protein kinase (AMPK) likely regulates SIRT1 by acting as an energy sensor and activates Nampt. Thus, the net effect of nutritional restriction and exercise is to increase NAD+ and drive the SIRT1- PGC1-α pathway towards improved mitochondrial function.
Paper: Physical Activity and Dietary Interventions in Diabetic Neuropathy: A Systemic Review. Lindsay A. Zilliox, et al. Clin Auton Res. ;29(4):443-455. PMC6697618, F1
Pathway figure: Physical Activity and Dietary Interventions in Diabetic Neuropathy: A Systemic Review
